Organism: Neospora caninum Liverpool
Source: Library of Apicomplexan Metabolic Pathways (LAMP)

Enzymes:
- Pyridine nucleotide transhydrogenase; EC Number: 1.6.1.2; Gene id: NCLIV_010900
- Pyridine nucleotide transhydrogenase; EC Number: 1.6.1.2; Gene id: NCLIV_012720
- Nicotinate phosphoribosyltransferase; EC Number: 2.4.2.11; Gene id: NCLIV_003160
- NAD+ kinase; EC Number: 2.7.1.23; Gene id: NCLIV_019250
- Nicotinate-nucleotide adenylyltransferase; EC Number: 2.7.7.18; Gene id: Missing in annotation
- Nicotinamidase; EC Number: 3.5.1.19; Gene id: NCLIV_023670
- NAD+ synthase; EC Number: 6.3.5.1; Gene id: NCLIV_036740

This is the pathway Nicotinate and nicotinamide metabolism

Nicotinic acid (anionic form: nicotinate) is also known as niacin or vitamin B3. Nicotinamide is the amide derivative of nicotinic acid. Nicotinate and nicotinamide are essential for organisms as the precursors for generation of coenzymes, NAD+ and NADP+, which are essential for redox reactions and carry electrons from one reaction to another. They therefore exist in oxidised (NAD(P)+) and reduced (NAD(P)H) forms. These coenzymes are crucial for many metabolic pathways including glycolysis, TCA cycle, pentose phosphate cycle, fatty acid biosynthesis and metabolism pathways and many others. The apicomplexans such as Plasmodium falciparum, Toxoplasma gondii and Neospora caninum cannot synthesise nicotinate and nicotinamide de novo, but, they can salvage it from host or extracellular medium. These organisms can incorporate salvaged vitamin B3 derivatives to synthesise NAD+ and NADP+. Both Plasmodium species and Coccidians, T. gondii and N. caninum possess the genes for the enzymes which catalyse generation of NAD+ and NADP+ from nicotinate salvaged from host. In addition, they possess the enzyme nicotinamidase suggesting that nicotinamide can also be salvaged for NAD(P)+ generation. Time-dependent transcription of P. falciparum genes coding these enzymes are available (http://malaria.ucsf.edu/comparison/index.php) and was analysed [1]. The study conducted by Zerez and Ginsburg demonstrated 10-fold increase in NAD+ content and more than 3-fold difference in nicotinate phosphoribosyltransferase activity in P. falciparum-infected erythrocytes compared to uninfected erythrocytes. The nicotinamidase activity was undetectable in uninfected samples and very high levels of activity were observed in infected erythrocytes demonstrating Plasmodium’s ability to utilise nicotinamide from host/medium and synthesise nicotinate. The genes encoding enzymes nicotinamide phosphoribosyltransferase and NAD pyrophosphorylase was not identified in either P. falciparum or Coccidian genomes. The 3.5-fold increase in nicotinamide phosphoribosyltransferase activity was seen in infected erythrocytes, although the activity is about 1/65th of that of nicotinate phosphoribosyltransferase activity [2]. The difference in the activity of NAD pyrophosphorylase is not significant between uninfected and infected samples. It is not known whether P. falciparum possess these enzymes or whether P. falciparum nicotinate phosphoribosyltransferase enzyme can also accept nicotinamide as substrate in higher nicotinamide concentration. These enzymes were not included in MPMP pathway of nicotinate and nicotinamide metabolism. As these two enzymes are not present in T. gondii and N. caninum genomes and no biochemical evidence is yet available for these Coccidia, they are not incorporated into the pathway below.

Sources and fates of metabolites:
- substrate Nicotinate, from Host
- substrate Nicotinamide, from Host
- substrate PRPP, from Pentose phosphate cycle
- substrate Glutamine, from Glutamate metabolism
- product Glutamate, used in Glutamate metabolism
